Type: antibody, approved drug

Targets:
1. Interleukin-4 receptor subunit α [IL4R] (antibody, antagonist; pIC50 9.4; human; PMID 39262798)
2. Interleukin-4 receptor subunit α (antibody, binding; pKd 8.8; monkey; PMID 39262798)
3. Interleukin-4 receptor subunit α [IL4R] (antibody, binding, selective; pKd 9.6; human; PMID 39262798)
4. Interleukin-4 receptor subunit α [Il4r] (antibody, binding; pKd 8.6; rat; PMID 39262798)

Ligand: stapokibart